Polyketide sugar unit biosynthesis in Lactiplantibacillus plantarum
Subsystem of Koduru2022 - Lactobacillus plantarum ATCC8014 (BioModels MODEL2210190006), a genome-scale metabolic model of Lactiplantibacillus plantarum. It holds 7 reactions and 7 genes.

- dTTP + D-Glucose 1-phosphate + H+ → dTDPglucose + Diphosphate in the cytoplasm. glucose 1 phosphate thymidylyltransferase (EC 2.7.7.24), encoded by COBRAProtein275.
- dTDPglucose → dTDP-4-dehydro-6-deoxy-D-glucose + H2O in the cytoplasm. dTDPglucose 4,6-dehydratase (EC 4.2.1.46), encoded by COBRAProtein685.
- dTDP-4-dehydro-6-deoxy-D-glucose ⇌ dTDP-4-dehydro-6-deoxy-L-mannose in the cytoplasm. dTDP-4-dehydrorhamnose 3,5-epimerase (EC 5.1.3.13), encoded by COBRAProtein683.
- dTDP-6-deoxy-L-mannose + NADP+ ⇌ dTDP-4-dehydro-6-deoxy-L-mannose + H+ + NADPH in the cytoplasm. dTDP-4-dehydrorhamnose reductase (EC 1.1.1.133), encoded by COBRAProtein684.
- L-Rhamnose ⇌ L-Rhamnulose in the cytoplasm. L-rhamnose isomerase (EC 5.3.1.14), encoded by COBRAProtein639.
- ATP + L-Rhamnulose → ADP + H+ + L-Rhamnulose 1-phosphate in the cytoplasm. rhamnulokinase (EC 2.7.1.5), encoded by COBRAProtein640.
- L-Rhamnulose 1-phosphate ⇌ Dihydroxyacetone phosphate + L-Lactaldehyde in the cytoplasm. Rhamnulose-1-phosphate aldolase (EC 4.1.2.19), encoded by COBRAProtein641.